IGLL1 (Homo sapiens): relations recorded in Comparative Toxicogenomics Database

IGLL1 is affected by Aflatoxin B2 alpha [PMID 30157460]; Zinc deficiency [PMID 16979875, 22171008]; benzo[a]pyrene [PMID 22316170, 27901495]; bis(2-ethylhexyl) phthalate [PMID 31163220]; bortezomib [PMID 20977926]; butanal [PMID 26079696]; cisplatin [PMID 27594783]; curcumin [PMID 17198877]; hydralazine [PMID 17183730]; perfluorooctanoic acid [PMID 18804290, 36326898]; phorbol 13-acetate 12-myristate [PMID 16979875]; progesterone [PMID 18070364]; sulforaphane [PMID 26833863]; valproic acid [PMID 17183730, 29154799].